Action potential initiation enabled by ep400 Drer
GO-CAM causal activity model. Organism: Danio rerio.
Gene products: ep400

Activities:
1. activity of ep400 [PMID 39708813]
   is causally upstream of or within action potential initiation [PMID 39708813]